Organism: Arabidopsis thaliana
Source: PlantGSEA

Genes (23):
AT4G21870, AT4G11911, ACP2, MT2B, AT4G29610, AT2G37950, CYP97B3, AT5G41761, AT4G10290, NINJA, AT1G22160, AT3G25597, AT1G15405, AT5G63500, AT5G49525, BAM5, PAP1, AT4G35160, RTFL3, MES18, AT3G55290, GSTF12, AT1G17090

Down-Differentially expressed genes in NINJA vs wild-type plants treated with 0.5 ?M coronatine (Table S4 PubmedID:20360743)

Set: PAUWELS_NINJA/WT-TREATED-CORONATINE_DN
Jasmonoyl-isoleucine (JA-Ile) is a plant hormone that regulates a broad array of plant defence and developmental processes. JA-Ile-responsive gene expression is regulated by the transcriptional activator MYC2 that interacts physically with the jasmonate ZIM-domain (JAZ) repressor proteins. On perception of JA-Ile, JAZ proteins are degraded and JA-Ile-dependent gene expression is activated. The molecular mechanisms by which JAZ proteins repress gene expression remain unknown. Here we show that the Arabidopsis JAZ proteins recruit the Groucho/Tup1-type co-repressor TOPLESS (TPL) and TPL-related proteins (TPRs) through a previously uncharacterized adaptor protein, designated Novel Interactor of JAZ (NINJA). NINJA acts as a transcriptional repressor whose activity is mediated by a functional TPL-binding EAR repression motif. Accordingly, both NINJA and TPL proteins function as negative regulators of jasmonate responses. Our results point to TPL proteins as general co-repressors that affect multiple signalling pathways through the interaction with specific adaptor proteins. This new insight reveals how stress-related and growth-related signalling cascades use common molecular mechanisms to regulate gene expression in plants
Authors: Liming Lai and Xijin Ge
Collection: Literature
